gamexpeptide A, gamexpeptide B, gamexpeptide E, luminmide B and 4 more biosynthetic gene cluster from Photorhabdus laumondii subsp. laumondii (MIBiG BGC0002716)

Organism: Photorhabdus laumondii subsp. laumondii (NCBI taxon 141679)
Biosynthetic class: NRPS, Type I
Locus: CP024901.1, positions 3846999-3900195. Evidence linking the locus to the compound: Heterologous expression
Annotation: completeness unknown, quality questionable.

Compounds
- gamexpeptide A
- gamexpeptide B
- gamexpeptide E
- luminmide B
- luminmide D
- luminmide E
- luminmide F
- luminmide G

Genes, in cluster order
- PluTT01m_16730 (AXG49888.1; 359 aa, - strand): hypothetical protein
- PluTT01m_16735 (AXG48259.1; 73 aa, - strand): hypothetical protein
- PluTT01m_16740 (AXG48260.1; 77 aa, - strand): hypothetical protein
- PluTT01m_16745 (AXG48261.1; 368 aa, - strand): hypothetical protein
- PluTT01m_16750 (AXG48262.1; 363 aa, - strand): hypothetical protein
- PluTT01m_16755 (AXG48263.1; 536 aa, - strand): hypothetical protein
- PluTT01m_16760 (AXG48264.1; 842 aa, - strand): type VI secretion system tip protein VgrG
- PluTT01m_16765 (AXG48265.1; 163 aa, - strand): type VI secretion system tube protein Hcp
- PluTT01m_16770 (AXG48266.1; 575 aa, - strand): hypothetical protein
- PluTT01m_16775 (AXG48267.1; 95 aa, - strand): hypothetical protein
- PluTT01m_16780 (AXG48268.1; 121 aa, + strand): IS66 family insertion sequence hypothetical protein
- PluTT01m_16785 (AXG48269.1; 111 aa, + strand): IS66 family insertion sequence hypothetical protein
- PluTT01m_16790 (AXG48270.1; 501 aa, + strand): IS66 family transposase ISPlu20
- PluTT01m_16795 (AXG48271.1; 130 aa, - strand): hypothetical protein
- PluTT01m_16800 (AXG48272.1; 449 aa, - strand): type VI secretion system baseplate subunit TssK
- PluTT01m_16805 (AXG48273.1; 508 aa, - strand): type VI secretion system contractile sheath large subunit
- PluTT01m_16810 (AXG48274.1; 165 aa, - strand): type VI secretion system contractile sheath small subunit
- PluTT01m_16815 (AXG48275.1; 5216 aa, - strand): non-ribosomal peptide synthetase. predicted role: biosynthetic; domain order AMP-binding - PCP - Condensation_Dual - AMP-binding - PCP - Condensation_LCL - AMP-binding - PCP - Condensation_Dual - AMP-binding - PCP - Condensation_Dual - AMP-binding - PCP - Thioesterase
- PluTT01m_16820 (324 aa, - strand): serine 3-dehydrogenase
- PluTT01m_16825 (AXG48276.1; 341 aa, + strand): IS630 family transposase ISPlu19. predicted role: other
- PluTT01m_16830 (157 aa, - strand): serine 3-dehydrogenase
- PluTT01m_16835 (AXG48277.1; 538 aa, - strand): IS1634 family transposase ISPlu4
- PluTT01m_16840 (AXG48278.1; 337 aa, - strand): IS630 family transposase ISPlu10. predicted role: other
- PluTT01m_16845 (215 aa, + strand): hypothetical protein
- PluTT01m_16850 (AXG48279.1; 83 aa, + strand): hypothetical protein
- PluTT01m_16855 (AXG48280.1; 598 aa, + strand): DUF2326 domain-containing protein
- PluTT01m_16860 (AXG48281.1; 140 aa, - strand): enhanced serine sensitivity protein SseB
- PluTT01m_16865 (AXG48282.1; 431 aa, - strand): peptidase B
- PluTT01m_16870 (AXG48283.1; 66 aa, - strand): Fe-S assembly protein IscX
- fdx (PluTT01m_16875, AXG48284.1; 111 aa, - strand): ISC system 2Fe-2S type ferredoxin
- hscA (PluTT01m_16880, AXG48285.1; 616 aa, - strand): molecular chaperone HscA
- hscB (PluTT01m_16885, AXG48286.1; 173 aa, - strand): co-chaperone protein HscB
- PluTT01m_16890 (AXG48287.1; 107 aa, - strand): iron-sulfur cluster assembly accessory protein
- PluTT01m_16895 (AXG48288.1; 128 aa, - strand): Fe-S cluster assembly scaffold IscU
- PluTT01m_16900 (AXG48289.1; 404 aa, - strand): IscS subfamily cysteine desulfurase. predicted role: biosynthetic, additional; domain order Aminotran_5
- PluTT01m_16905 (AXG48290.1; 164 aa, - strand): Fe-S cluster assembly transcriptional regulator IscR
- PluTT01m_16910 (AXG48291.1; 241 aa, - strand): tRNA (cytidine/uridine-2'-O-)-methyltransferase TrmJ

Assembly line
Modules named Unk have no recorded position, so they may be out of order or listed twice.
Module Unk01 on PluTT01m_16815 (NRPS type1): adenylation selecting valine, isoleucine [Structure-based inference [PMID 31611640]]
Module Unk02 on PluTT01m_16815 (NRPS type1): adenylation selecting leucine [Structure-based inference [PMID 31611640]]
Module Unk03 on PluTT01m_16815 (NRPS type1): adenylation selecting phenylalanine, leucine, tyrosine, methionine, valine, 4-aminophenylalanine [Structure-based inference [PMID 31611640]]
Module Unk04 on PluTT01m_16815 (NRPS type1): adenylation selecting leucine [Structure-based inference [PMID 31611640]]
Module Unk05 on PluTT01m_16815 (NRPS type1): adenylation selecting leucine [Structure-based inference [PMID 31611640]]

References: PMID 31611640